Kim2021 - Development of a Genome-Scale Metabolic Model and Phenome Analysis of the Probiotic Escherichia coli Strain Nissle 1917 (BioModels BIOMD0000001062): Reactions with no subsystem (part 2 of 7)
Organism: Escherichia coli
896 reactions and 480 genes.

- Allantoate + 2 H2O + 2 H+ → (-)-Ureidoglycolate + CO2 + 2 Ammonium in the cytosol. Allantoate amidohydrolase (EC 3.5.3.9), encoded by allC [ECOLIN_RS02995].
- Gamma-butyrobetainyl-CoA + L-Carnitine ⇌ L-Carnitinyl-CoA + Gamma-butyrobetaine in the cytosol. Gamma-butyrobetainyl-CoA: carnitine CoA transferase (EC 2.8.3.21), encoded by caiB [ECOLIN_RS00210].
- Crotonobetainyl-CoA + L-Carnitine ⇌ Crotonobetaine + L-Carnitinyl-CoA in the cytosol. Crotonobetainyl-CoA: carnitine CoA transferase (EC 2.8.3.21), encoded by caiB [ECOLIN_RS00210].
- L-Carnitinyl-CoA ⇌ Crotonobetainyl-CoA + H2O in the cytosol. Carnityl-CoA dehydratse (EC 4.2.1.149), encoded by caiD [ECOLIN_RS00200].
- L-Carnitinyl-CoA ⇌ D-carnitinyl-CoA in the cytosol. Carnitine-CoA racemase (EC 5.1.1), encoded by caiD [ECOLIN_RS00200].
- ATP + Coenzyme A + Crotonobetaine → ADP + Crotonobetainyl-CoA + Phosphate in the cytosol. Crotonobetaine-CoA Ligase, encoded by caiC [ECOLIN_RS00205].
- Flavin adenine dinucleotide oxidized + H+ + Nicotinamide adenine dinucleotide - reduced → Flavin adenine dinucleotide reduced + Nicotinamide adenine dinucleotide in the cytosol. FAD reductase (EC 1.5.1.37, 1.5.1.36, 1.5.1.45), encoded by fre [ECOLIN_RS22160].
- H2O + 3-Deoxy-D-manno-octulosonate 8-phosphate → 3-Deoxy-D-manno-2-octulosonate + Phosphate in the cytosol. 3-deoxy-manno-octulosonate-8-phosphatase (EC 3.1.3.45), encoded by kdsC [ECOLIN_RS18405].
- CTP + 3-Deoxy-D-manno-2-octulosonate → CMP-3-deoxy-D-manno-octulosonate + Diphosphate in the cytosol. 3-deoxy-manno-octulosonate cytidylyltransferase (EC 2.7.7.38), encoded by kdsB [ECOLIN_RS04860].
- D-Fructose 1-phosphate + ATP → ADP + D-Fructose 1,6-bisphosphate + H+ in the cytosol. Fructose-1-phosphate kinase (EC 2.7.1.56), encoded by fruK [ECOLIN_RS12680].
- D-Fructose 1,6-bisphosphate + H2O → D-Fructose 6-phosphate + Phosphate in the cytosol. Fructose-bisphosphatase (EC 3.1.3.11), encoded by fbp [ECOLIN_RS24555] or glpX [ECOLIN_RS22605] or yidA [ECOLIN_RS21290].
- D-Glucose 6-phosphate ⇌ D-Fructose 6-phosphate in the cytosol. Glucose-6-phosphate isomerase (EC 5.3.1.9), encoded by pgi [ECOLIN_RS23240].
- D-Fructose 6-phosphate + L-Glutamine → D-Glucosamine 6-phosphate + L-Glutamate in the cytosol. Glutamine-fructose-6-phosphate transaminase (EC 2.6.1.16), encoded by glmS [ECOLIN_RS21455].
- DTDP-4-dehydro-6-deoxy-D-glucose + L-Glutamate → 2-Oxoglutarate + DTDP-4-amino-4,6-dideoxy-D-galactose in the cytosol. DTDP-4-amino-4,6-dideoxy-D-glucose transaminase (EC 2.6.1.59), encoded by wecE [ECOLIN_RS21760].
- 2-Oxoglutarate + Coenzyme A + Nicotinamide adenine dinucleotide → CO2 + Nicotinamide adenine dinucleotide - reduced + Succinyl-CoA in the cytosol. 2-Oxogluterate dehydrogenase (EC 1.2.1.52, 2.3.1.61, 1.8.1.4, 1.2.4.2), encoded by sucB [ECOLIN_RS03875] and lpd [ECOLIN_RS00650] and sucA [ECOLIN_RS03870].
- (S)-2-Hydroxyglutarate + Nicotinamide adenine dinucleotide ⇌ 2-Oxoglutarate + H+ + Nicotinamide adenine dinucleotide - reduced in the cytosol. (S)-alpha-hydroxyglutarate dehydrogenase (EC 1.1.1.272, 1.1.1.399), encoded by serA [ECOLIN_RS16210].
- (R)-2-Hydroxyglutarate + Nicotinamide adenine dinucleotide ⇌ 2-Oxoglutarate + H+ + Nicotinamide adenine dinucleotide - reduced in the cytosol. (R)-alpha-hydroxyglutarate dehydrogenase, encoded by serA [ECOLIN_RS16210].
- 2-Oxoglutarate + Coenzyme A + Nicotinamide adenine dinucleotide → CO2 + Nicotinamide adenine dinucleotide - reduced + Succinyl-CoA in the cytosol. 2-Oxoglutarate dehydrogenase (anaerobe) (EC 1.2.1.52, 2.3.1.61, 1.8.1.4, 1.2.4.2), encoded by ECOLIN_RS23425 and ECOLIN_RS23430 and C_RS23845 [ECOLIN_RS23435].
- D-Fructose 6-phosphate + H2O → D-Fructose + Phosphate in the cytosol. D-fructose 6-phosphate phosphatase, encoded by ybiV [ECOLIN_RS04375] or yidA [ECOLIN_RS21290] or yqaB [ECOLIN_RS15000] or hxpA [ECOLIN_RS13310] or yigL [ECOLIN_RS21965].
- ATP + D-Fructose 6-phosphate → ADP + D-Fructose 1,6-bisphosphate + H+ in the cytosol. Phosphofructokinase (EC 2.7.1.11), encoded by pfkA [ECOLIN_RS22555] or pfkB [ECOLIN_RS09620].
- ADPribose + H2O → AMP + 2 H+ + Alpha-D-Ribose 5-phosphate in the cytosol. ADPribose diphosphatase (EC 3.6.1.13), encoded by nudE [ECOLIN_RS19400] or nudF [ECOLIN_RS17510].
- 2,5-diketo-D-gluconate + H+ + Nicotinamide adenine dinucleotide phosphate - reduced → 2-Dehydro-L-gulonate + Nicotinamide adenine dinucleotide phosphate in the cytosol. 2,5-diketo-D-gluconate reductase, encoded by dkgA [ECOLIN_RS17340] or dkgB [ECOLIN_RS01135].
- 2-Dehydro-L-gulonate + H+ + Nicotinamide adenine dinucleotide - reduced → L-Idonate + Nicotinamide adenine dinucleotide in the cytosol. 2-dehydro-L-gulonate reductase (NADH), encoded by ghrB [ECOLIN_RS20330].
- 2-Dehydro-L-gulonate + H+ + Nicotinamide adenine dinucleotide phosphate - reduced → L-Idonate + Nicotinamide adenine dinucleotide phosphate in the cytosol. 2-dehydro-L-gulonate reductase (NADPH), encoded by ghrB [ECOLIN_RS20330].
- 2-Dehydro-L-gulonate + H+ + Nicotinamide adenine dinucleotide - reduced → D-Gluconate + Nicotinamide adenine dinucleotide in the cytosol. 2-Dehydro-L-gulonate reductase to gluconate (NADH), encoded by ghrB [ECOLIN_RS20330].
- 2-Dehydro-L-gulonate + H+ + Nicotinamide adenine dinucleotide phosphate - reduced → D-Gluconate + Nicotinamide adenine dinucleotide phosphate in the cytosol. 2-Dehydro-L-gulonate reductase to gluconate (NADPH), encoded by ghrB [ECOLIN_RS20330].
- Apoprotein + Coenzyme A → Adenosine 3',5'-bisphosphate + Acyl carrier protein + H+ in the cytosol. Acyl-carrier protein synthase (EC 2.7.8.7), encoded by acpS [ECOLIN_RS14510] or acpT [ECOLIN_RS19865].
- Tetradecanoate (n-C14:0) + Acyl carrier protein + ATP → AMP + Myristoyl-ACP (n-C14:0ACP) + Diphosphate in the cytosol. Acyl-[acyl-carrier-protein] synthetase (n-C14:0) (EC 6.2.1.20), encoded by acpP [ECOLIN_RS06320] and aas [ECOLIN_RS15920].
- Myristoyl-ACP (n-C14:0ACP) + KDO(2)-lipid IV(A) with laurate → KDO(2)-lipid (A) + Acyl carrier protein in the cytosol. Endotoxin Synthesis (myristoyl transferase) (EC 2.3.1.243), encoded by lpxM [ECOLIN_RS10335].
- Tetradecenoate (n-C14:1) + Acyl carrier protein + ATP → Cis-tetradec-7-enoyl-[acyl-carrier protein] (n-C14:1) + AMP + Diphosphate in the cytosol. Acyl-[acyl-carrier-protein] synthetase  (n-C14:1) (EC 6.2.1.20), encoded by acpP [ECOLIN_RS06320] and aas [ECOLIN_RS15920].
- H+ + Malonyl-[acyl-carrier protein] + Cis-tetradec-7-enoyl-[acyl-carrier protein] (n-C14:1) → 3-oxo-cis-palm-9-eoyl-[acyl-carrier protein] + Acyl carrier protein + CO2 in the cytosol. 3-oxoacyl-[acyl-carrier-protein] synthase (n-C16:1) (EC 2.3.1.41), encoded by fabB [ECOLIN_RS13460].
- 3-oxo-cis-palm-9-eoyl-[acyl-carrier protein] + H+ + Nicotinamide adenine dinucleotide phosphate - reduced → (R)-3-hydroxy-cis-palm-9-eoyl-[acyl-carrier protein] + Nicotinamide adenine dinucleotide phosphate in the cytosol. 3-oxoacyl-[acyl-carrier-protein] reductase (n-C16:1) (EC 1.1.1.100), encoded by fabG [ECOLIN_RS05445].
- (R)-3-hydroxy-cis-palm-9-eoyl-[acyl-carrier protein] → H2O + Trans-3-cis-9-palmitoleoyl-[acyl-carrier protein] in the cytosol. 3-hydroxyacyl-[acyl-carrier-protein] dehydratase (n-C16:1) (EC 4.2.1.61), encoded by fabA [ECOLIN_RS05010] or fabZ [ECOLIN_RS00980].
- Trans-3-cis-9-palmitoleoyl-[acyl-carrier protein] + H+ + Nicotinamide adenine dinucleotide - reduced → Cis-hexadec-9-enoyl-[acyl-carrier protein] (n-C16:1) + Nicotinamide adenine dinucleotide in the cytosol. Enoyl-[acyl-carrier-protein] reductase (NADH) (n-C16:1) (EC 1.3.1.9), encoded by fabI [ECOLIN_RS07775].
- Cis-hexadec-9-enoyl-[acyl-carrier protein] (n-C16:1) + KDO(2)-lipid IV(A) → KDO(2)-lipid IV(A) with palmitoleoyl + Acyl carrier protein in the cytosol. Endotoxin Synthesis (palmitoleoyl ACP), encoded by lpxP [ECOLIN_RS13685].
- Hexadecanoate (n-C16:0) + Acyl carrier protein + ATP → Palmitoyl-ACP (n-C16:0ACP) + AMP + Diphosphate in the cytosol. Acyl-[acyl-carrier-protein] synthetase  (n-C16:0) (EC 6.2.1.20), encoded by acpP [ECOLIN_RS06320] and aas [ECOLIN_RS15920].
- Glycerol 3-phosphate + Palmitoyl-ACP (n-C16:0ACP) → 1-hexadecanoyl-sn-glycerol 3-phosphate + Acyl carrier protein in the cytosol. Glycerol-3-phosphate acyltransferase (C16:0) (EC 2.3.1.15), encoded by acpP [ECOLIN_RS06320] and plsB [ECOLIN_RS23325].
- 1-hexadecanoyl-sn-glycerol 3-phosphate + Palmitoyl-ACP (n-C16:0ACP) → Acyl carrier protein + 1,2-dihexadecanoyl-sn-glycerol 3-phosphate in the cytosol. 1-hexadecanoyl-sn-glycerol 3-phosphate O-acyltransferase (n-C16:0) (EC 2.3.1.51), encoded by plsC [ECOLIN_RS17400].
- Hexadecenoate (n-C16:1) + Acyl carrier protein + ATP → AMP + Cis-hexadec-9-enoyl-[acyl-carrier protein] (n-C16:1) + Diphosphate in the cytosol. Acyl-[acyl-carrier-protein] synthetase  (n-C16:1), encoded by aas [ECOLIN_RS15920] and acpP [ECOLIN_RS06320].
- H+ + Cis-hexadec-9-enoyl-[acyl-carrier protein] (n-C16:1) + Malonyl-[acyl-carrier protein] → 3-oxo-cis-vacc-11-enoyl-[acyl-carrier protein] + Acyl carrier protein + CO2 in the cytosol. 3-oxoacyl-[acyl-carrier-protein] synthase (n-C18:1) (EC 2.3.1.179), encoded by fabF [ECOLIN_RS06325].
- 3-oxo-cis-vacc-11-enoyl-[acyl-carrier protein] + H+ + Nicotinamide adenine dinucleotide phosphate - reduced → (R)-3-hydroxy-cis-vacc-11-enoyl-[acyl-carrier protein] + Nicotinamide adenine dinucleotide phosphate in the cytosol. 3-oxoacyl-[acyl-carrier-protein] reductase (n-C18:1) (EC 1.1.1.100), encoded by fabG [ECOLIN_RS05445].
- (R)-3-hydroxy-cis-vacc-11-enoyl-[acyl-carrier protein] → H2O + Trans-3-cis-11-vacceoyl-[acyl-carrier protein] in the cytosol. 3-hydroxyacyl-[acyl-carrier-protein] dehydratase (n-C18:1) (EC 4.2.1.61), encoded by fabA [ECOLIN_RS05010] or fabZ [ECOLIN_RS00980].
- Trans-3-cis-11-vacceoyl-[acyl-carrier protein] + H+ + Nicotinamide adenine dinucleotide - reduced → Nicotinamide adenine dinucleotide + Cis-octadec-11-enoyl-[acyl-carrier protein] (n-C18:1) in the cytosol. Enoyl-[acyl-carrier-protein] reductase (NADH) (n-C18:1) (EC 1.3.1.9), encoded by fabI [ECOLIN_RS07775].
- Glycerol 3-phosphate + Cis-octadec-11-enoyl-[acyl-carrier protein] (n-C18:1) → 1-octadec-11-enoyl-sn-glycerol 3-phosphate + Acyl carrier protein in the cytosol. Glycerol-3-phosphate acyltransferase (C18:1) (EC 2.3.1.15), encoded by acpP [ECOLIN_RS06320] and plsB [ECOLIN_RS23325].
- 1-octadec-11-enoyl-sn-glycerol 3-phosphate + Cis-octadec-11-enoyl-[acyl-carrier protein] (n-C18:1) → Acyl carrier protein + 1,2-dioctadec-11-enoyl-sn-glycerol 3-phosphate in the cytosol. 1-octadec-7-enoyl-sn-glycerol 3-phosphate O-acyltransferase (n-C18:1) (EC 2.3.1.51), encoded by plsC [ECOLIN_RS17400].
- Acyl carrier protein + ATP + Octadecenoate (n-C18:1) → Cis-octadec-11-enoyl-[acyl-carrier protein] (n-C18:1) + AMP + Diphosphate in the cytosol. Acyl-[acyl-carrier-protein] synthetase  (n-C18:1), encoded by acpP [ECOLIN_RS06320] and aas [ECOLIN_RS15920].
- H+ + Cis-octadec-11-enoyl-[acyl-carrier protein] (n-C18:1) + Phosphate → Acyl carrier protein + Octadecanoyl-phosphate (n-C18:1) in the cytosol. Acyl-(acyl carrier protein):phosphate acyltransferase (C18:1), encoded by acpP [ECOLIN_RS06320] and plsX [ECOLIN_RS06300].
- Decanoate (n-C10:0) + Acyl carrier protein + ATP → Decanoyl-ACP (n-C10:0ACP) + AMP + Diphosphate in the cytosol. Acyl-[acyl-carrier-protein] synthetase  (n-C10:0) (EC 6.2.1.20), encoded by acpP [ECOLIN_RS06320] and aas [ECOLIN_RS15920].
- Decanoyl-ACP (n-C10:0ACP) + H+ + Malonyl-[acyl-carrier protein] → 3-Oxododecanoyl-[acyl-carrier protein] + Acyl carrier protein + CO2 in the cytosol. 3-oxoacyl-[acyl-carrier-protein] synthase (n-C12:0) (EC 2.3.1.86), encoded by fabF [ECOLIN_RS06325] or fabB [ECOLIN_RS13460].
- Octanoate (n-C8:0) + Acyl carrier protein + ATP → Octanoyl-ACP (n-C8:0ACP) + AMP + Diphosphate in the cytosol. Acyl-[acyl-carrier-protein] synthetase  (n-C8:0) (EC 6.2.1.), encoded by acpP [ECOLIN_RS06320] and aas [ECOLIN_RS15920].
- H+ + Malonyl-[acyl-carrier protein] + Octanoyl-ACP (n-C8:0ACP) → 3-Oxodecanoyl-[acyl-carrier protein] + Acyl carrier protein + CO2 in the cytosol. 3-oxoacyl-[acyl-carrier-protein] synthase (n-C10:0) (EC 2.3.1.86), encoded by fabB [ECOLIN_RS13460] or fabF [ECOLIN_RS06325].
- Acyl carrier protein + ATP + Octadecanoate (n-C18:0) → Octadecanoyl-ACP (n-C18:0ACP) + AMP + Diphosphate in the cytosol. Acyl-[acyl-carrier-protein] synthetase  (n-C18:0) (EC 6.2.1.20), encoded by acpP [ECOLIN_RS06320] and aas [ECOLIN_RS15920].
- Glycerol 3-phosphate + Octadecanoyl-ACP (n-C18:0ACP) → 1-octadecanoyl-sn-glycerol 3-phosphate + Acyl carrier protein in the cytosol. Glycerol-3-phosphate acyltransferase (C18:0) (EC 2.3.1.15), encoded by acpP [ECOLIN_RS06320] and plsB [ECOLIN_RS23325].
- 1-octadecanoyl-sn-glycerol 3-phosphate + Octadecanoyl-ACP (n-C18:0ACP) → Acyl carrier protein + 1,2-dioctadecanoyl-sn-glycerol 3-phosphate in the cytosol. 1-octadecanoyl-sn-glycerol 3-phosphate O-acyltransferase (n-C18:0) (EC 2.3.1.51), encoded by plsC [ECOLIN_RS17400].
- Dodecanoate (n-C12:0) + Acyl carrier protein + ATP → AMP + Dodecanoyl-ACP (n-C12:0ACP) + Diphosphate in the cytosol. Acyl-[acyl-carrier-protein] synthetase  (n-C12:0) (EC 6.2.1.), encoded by acpP [ECOLIN_RS06320] and aas [ECOLIN_RS15920].
- Dodecanoyl-ACP (n-C12:0ACP) + KDO(2)-lipid IV(A) → KDO(2)-lipid IV(A) with laurate + Acyl carrier protein in the cytosol. Endotoxin Synthesis (lauroyl transferase) (EC 2.3.1.241), encoded by lpxL [ECOLIN_RS06120].
- 1-dodecanoyl-sn-glycerol 3-phosphate + Dodecanoyl-ACP (n-C12:0ACP) → Acyl carrier protein + 1,2-didodecanoyl-sn-glycerol 3-phosphate in the cytosol. 1-tetradecanoyl-sn-glycerol 3-phosphate O-acyltransferase (n-C12:0) (EC 2.3.1.51), encoded by plsC [ECOLIN_RS17400].
- H2O + 1,2-didodecanoyl-sn-glycerol 3-phosphate → 1,2-Diacyl-sn-glycerol (didodecanoyl, n-C12:0) + Phosphate in the cytosol. Phosphatidate phosphatase (n-C12:0), encoded by pgpB [ECOLIN_RS07715].
- 1,2-Diacyl-sn-glycerol (didodecanoyl, n-C12:0) + ATP → ADP + H+ + 1,2-didodecanoyl-sn-glycerol 3-phosphate in the cytosol. Diacylglycerol kinase (n-C12:0), encoded by dgkA [ECOLIN_RS23330].
- CTP + H+ + 1,2-didodecanoyl-sn-glycerol 3-phosphate → CDP-1,2-didodecanoylglycerol + Diphosphate in the cytosol. CDP-diacylglycerol synthetase (n-C12:0) (EC 2.7.7.41), encoded by cdsA [ECOLIN_RS00955].
- CDP-1,2-didodecanoylglycerol + Glycerol 3-phosphate → CMP + H+ + Phosphatidylglycerophosphate (didodecanoyl, n-C12:0) in the cytosol. Phosphatidylglycerol synthase (n-C12:0) (EC 2.7.8.5), encoded by pgsA [ECOLIN_RS10890].
- H2O + Phosphatidylglycerophosphate (didodecanoyl, n-C12:0) → Phosphatidylglycerol (didodecanoyl, n-C12:0) + Phosphate in the cytosol. Phosphatidylglycerol phosphate phosphatase (n-C14:0) (EC 3.1.3.27), encoded by pgpA [ECOLIN_RS02525] or pgpB [ECOLIN_RS07715].
- 2-Acyl-sn-glycero-3-phosphoglycerol (n-C12:0) + Phosphatidylglycerol (didodecanoyl, n-C12:0) → Acyl phosphatidylglycerol (n-C12:0) + Glycerophosphoglycerol in the cytosol. Lysophospholipase L2 (acyltransferase, 2-acyl-glycerophosphoglycerol, n-C12:0), encoded by pldB [ECOLIN_RS21960].
- Glycerophosphoglycerol + H2O → Glycerol 3-phosphate + Glycerol + H+ in the cytosol. Glycerophosphodiester phosphodiesterase (Glycerophosphoglycerol) (EC 3.1.4.46), encoded by ugpQ [ECOLIN_RS19725].
- Glycerol 3-phosphate + Ubiquinone-8 → Dihydroxyacetone phosphate + Ubiquinol-8 in the cytosol. Glycerol-3-phosphate dehydrogenase (ubiquinone-8), encoded by (glpC [ECOLIN_RS13075] and glpB [ECOLIN_RS13070] and glpA [ECOLIN_RS13065]) or glpD [ECOLIN_RS19555].
- CDP-1,2-dioctadecanoylglycerol + Glycerol 3-phosphate → Phosphatidylglycerophosphate (dioctadecanoyl, n-C18:0) + CMP + H+ in the cytosol. Phosphatidylglycerol synthase (n-C18:0) (EC 2.7.8.5), encoded by pgsA [ECOLIN_RS10890].
- H2O + Phosphatidylglycerophosphate (dioctadecanoyl, n-C18:0) → Phosphatidylglycerol (dioctadecanoyl, n-C18:0) + Phosphate in the cytosol. Phosphatidylglycerol phosphate phosphatase (n-C18:0) (EC 3.1.3.27), encoded by pgpA [ECOLIN_RS02525] or pgpB [ECOLIN_RS07715].
- 2-Acyl-sn-glycero-3-phosphoglycerol (n-C18:0) + Phosphatidylglycerol (dioctadecanoyl, n-C18:0) → Acyl phosphatidylglycerol (n-C18:0) + Glycerophosphoglycerol in the cytosol. Lysophospholipase L2 (acyltransferase, 2-acyl-glycerophosphoglycerol, n-C18:0), encoded by pldB [ECOLIN_RS21960].
- 2-Acyl-sn-glycero-3-phosphoethanolamine (n-C18:0) + Phosphatidylglycerol (dioctadecanoyl, n-C18:0) → Acyl phosphatidylglycerol (n-C18:0) + Sn-Glycero-3-phosphoethanolamine in the cytosol. Lysophospholipase L2 (acyltransferase, 2-acyl-glycerophosphoethanolamine, n-C18:0), encoded by pldB [ECOLIN_RS21960].
- Glycerol 3-phosphate + Cis-tetradec-7-enoyl-[acyl-carrier protein] (n-C14:1) → 1-tetradec-7-enoyl-sn-glycerol 3-phosphate + Acyl carrier protein in the cytosol. Glycerol-3-phosphate acyltransferase (C14:1) (EC 2.3.1.15), encoded by acpP [ECOLIN_RS06320] and plsB [ECOLIN_RS23325].
- 1-tetradec-7-enoyl-sn-glycerol 3-phosphate + Cis-tetradec-7-enoyl-[acyl-carrier protein] (n-C14:1) → Acyl carrier protein + 1,2-ditetradec-7-enoyl-sn-glycerol 3-phosphate in the cytosol. 1-tetradec-7-enoyl-sn-glycerol 3-phosphate O-acyltransferase (n-C14:1) (EC 2.3.1.51), encoded by plsC [ECOLIN_RS17400].
- 1,2-ditetradec-7-enoyl-sn-glycerol 3-phosphate + CTP + H+ → CDP-1,2-ditetradec-7-enoylglycerol + Diphosphate in the cytosol. CDP-diacylglycerol synthetase (n-C14:1) (EC 2.7.7.41), encoded by cdsA [ECOLIN_RS00955].
- CDP-1,2-ditetradec-7-enoylglycerol + H2O → CMP + 2 H+ + 1,2-ditetradec-7-enoyl-sn-glycerol 3-phosphate in the cytosol. CDP-Diacylglycerol pyrophostatase (n-C14:1) (EC 3.6.1.26), encoded by cdh [ECOLIN_RS22570].
- H2O + 1,2-ditetradec-7-enoyl-sn-glycerol 3-phosphate → 1,2-Diacyl-sn-glycerol (ditetradec-7-enoyl, n-C14:1) + Phosphate in the cytosol. Phosphatidate phosphatase (n-C14:1), encoded by pgpB [ECOLIN_RS07715].
- 1,2-Diacyl-sn-glycerol (ditetradec-7-enoyl, n-C14:1) + ATP → ADP + H+ + 1,2-ditetradec-7-enoyl-sn-glycerol 3-phosphate in the cytosol. Diacylglycerol kinase (n-C14:1), encoded by dgkA [ECOLIN_RS23330].
- CDP-1,2-ditetradec-7-enoylglycerol + Glycerol 3-phosphate → Phosphatidylglycerophosphate (ditetradec-7-enoyl, n-C14:1) + CMP + H+ in the cytosol. Phosphatidylglycerol synthase (n-C14:1), encoded by pgsA [ECOLIN_RS10890].
- H2O + Phosphatidylglycerophosphate (ditetradec-7-enoyl, n-C14:1) → Phosphatidylglycerol (ditetradec-7-enoyl, n-C14:1) + Phosphate in the cytosol. Phosphatidylglycerol phosphate phosphatase (n-C14:1), encoded by pgpA [ECOLIN_RS02525] or pgpB [ECOLIN_RS07715].
- 2-Acyl-sn-glycero-3-phosphoglycerol (n-C14:1) + Phosphatidylglycerol (ditetradec-7-enoyl, n-C14:1) → Acyl phosphatidylglycerol (n-C14:1) + Glycerophosphoglycerol in the cytosol. Lysophospholipase L2 (acyltransferase, 2-acyl-glycerophosphoglycerol, n-C14:1), encoded by pldB [ECOLIN_RS21960].
- 2-Acyl-sn-glycero-3-phosphoethanolamine (n-C14:1) + Phosphatidylglycerol (ditetradec-7-enoyl, n-C14:1) → Acyl phosphatidylglycerol (n-C14:1) + Sn-Glycero-3-phosphoethanolamine in the cytosol. Lysophospholipase L2 (acyltransferase, 2-acyl-glycerophosphoethanolamine, n-C14:1), encoded by pldB [ECOLIN_RS21960].
- CDP-1,2-ditetradec-7-enoylglycerol + L-Serine → Phosphatidylserine (ditetradec-7-enoyl, n-C14:1) + CMP + H+ in the cytosol. Phosphatidylserine syntase (n-C14:1), encoded by pssA [ECOLIN_RS14630].
- H+ + Phosphatidylserine (ditetradec-7-enoyl, n-C14:1) → CO2 + Phosphatidylethanolamine (ditetradec-7-enoyl, n-C14:1) in the cytosol. Phosphatidylserine decarboxylase (n-C14:1), encoded by psd [ECOLIN_RS24170].
- Glycerol 3-phosphate + Myristoyl-ACP (n-C14:0ACP) → 1-tetradecanoyl-sn-glycerol 3-phosphate + Acyl carrier protein in the cytosol. Glycerol-3-phosphate acyltransferase (C14:0) (EC 2.3.1.15), encoded by acpP [ECOLIN_RS06320] and plsB [ECOLIN_RS23325].
- 1-tetradecanoyl-sn-glycerol 3-phosphate + Myristoyl-ACP (n-C14:0ACP) → Acyl carrier protein + 1,2-ditetradecanoyl-sn-glycerol 3-phosphate in the cytosol. 1-tetradecanoyl-sn-glycerol 3-phosphate O-acyltransferase (n-C14:0) (EC 2.3.1.51), encoded by plsC [ECOLIN_RS17400].
- 1,2-ditetradecanoyl-sn-glycerol 3-phosphate + CTP + H+ → CDP-1,2-ditetradecanoylglycerol + Diphosphate in the cytosol. CDP-diacylglycerol synthetase (n-C14:0) (EC 2.7.7.41), encoded by cdsA [ECOLIN_RS00955].
- CDP-1,2-ditetradecanoylglycerol + L-Serine → Phosphatidylserine (ditetradecanoyl, n-C14:0) + CMP + H+ in the cytosol. Phosphatidylserine syntase (n-C14:0), encoded by pssA [ECOLIN_RS14630].
- H+ + Phosphatidylserine (ditetradecanoyl, n-C14:0) → CO2 + Phosphatidylethanolamine (ditetradecanoyl, n-C14:0) in the cytosol. Phosphatidylserine decarboxylase (n-C14:0), encoded by psd [ECOLIN_RS24170].
- CDP-1,2-ditetradecanoylglycerol + H2O → CMP + 2 H+ + 1,2-ditetradecanoyl-sn-glycerol 3-phosphate in the cytosol. CDP-Diacylglycerol pyrophostatase (n-C14:0) (EC 3.6.1.26), encoded by cdh [ECOLIN_RS22570].
- H2O + 1,2-ditetradecanoyl-sn-glycerol 3-phosphate → 1,2-Diacyl-sn-glycerol (ditetradecanoyl, n-C14:0) + Phosphate in the cytosol. Phosphatidate phosphatase (n-C14:0), encoded by pgpB [ECOLIN_RS07715].
- 1,2-Diacyl-sn-glycerol (ditetradecanoyl, n-C14:0) + ATP → ADP + H+ + 1,2-ditetradecanoyl-sn-glycerol 3-phosphate in the cytosol. Diacylglycerol kinase (n-C14:0), encoded by dgkA [ECOLIN_RS23330].
- CDP-1,2-ditetradecanoylglycerol + Glycerol 3-phosphate → CMP + H+ + Phosphatidylglycerophosphate (ditetradecanoyl, n-C14:0) in the cytosol. Phosphatidylglycerol synthase (n-C14:0), encoded by pgsA [ECOLIN_RS10890].
- H2O + Phosphatidylglycerophosphate (ditetradecanoyl, n-C14:0) → Phosphatidylglycerol (ditetradecanoyl, n-C14:0) + Phosphate in the cytosol. Phosphatidylglycerol phosphate phosphatase (n-C14:0), encoded by pgpA [ECOLIN_RS02525] or pgpB [ECOLIN_RS07715].
- 2-Acyl-sn-glycero-3-phosphoglycerol (n-C14:0) + Phosphatidylglycerol (ditetradecanoyl, n-C14:0) → Acyl phosphatidylglycerol (n-C14:0) + Glycerophosphoglycerol in the cytosol. Lysophospholipase L2 (acyltransferase, 2-acyl-glycerophosphoglycerol, n-C14:0), encoded by pldB [ECOLIN_RS21960].
- 2-Acyl-sn-glycero-3-phosphoethanolamine (n-C14:0) + Phosphatidylglycerol (ditetradecanoyl, n-C14:0) → Acyl phosphatidylglycerol (n-C14:0) + Sn-Glycero-3-phosphoethanolamine in the cytosol. Lysophospholipase L2 (acyltransferase, 2-acyl-glycerophosphoethanolamine, n-C14:0), encoded by pldB [ECOLIN_RS21960].
- Glycerol 3-phosphate + Cis-hexadec-9-enoyl-[acyl-carrier protein] (n-C16:1) → 1-hexadec-9-enoyl-sn-glycerol 3-phosphate + Acyl carrier protein in the cytosol. Glycerol-3-phosphate acyltransferase (C16:1) (EC 2.3.1.15), encoded by acpP [ECOLIN_RS06320] and plsB [ECOLIN_RS23325].
- 1-hexadec-9-enoyl-sn-glycerol 3-phosphate + Cis-hexadec-9-enoyl-[acyl-carrier protein] (n-C16:1) → Acyl carrier protein + 1,2-dihexadec-9-enoyl-sn-glycerol 3-phosphate in the cytosol. 1-hexadec-7-enoyl-sn-glycerol 3-phosphate O-acyltransferase (n-C16:1) (EC 2.3.1.51), encoded by plsC [ECOLIN_RS17400].
- 1,2-dihexadec-9-enoyl-sn-glycerol 3-phosphate + CTP + H+ → CDP-1,2-dihexadec-9-enoylglycerol + Diphosphate in the cytosol. CDP-diacylglycerol synthetase (n-C16:1) (EC 2.7.7.41), encoded by cdsA [ECOLIN_RS00955].
- CDP-1,2-dihexadec-9-enoylglycerol + H2O → CMP + 2 H+ + 1,2-dihexadec-9-enoyl-sn-glycerol 3-phosphate in the cytosol. CDP-Diacylglycerol pyrophostatase (n-C16:1) (EC 3.6.1.26), encoded by cdh [ECOLIN_RS22570].
- H2O + 1,2-dihexadec-9-enoyl-sn-glycerol 3-phosphate → 1,2-Diacyl-sn-glycerol (dihexadec-9-enoyl, n-C16:1) + Phosphate in the cytosol. Phosphatidate phosphatase (n-C16:1), encoded by pgpB [ECOLIN_RS07715].
- 1,2-Diacyl-sn-glycerol (dihexadec-9-enoyl, n-C16:1) + ATP → ADP + H+ + 1,2-dihexadec-9-enoyl-sn-glycerol 3-phosphate in the cytosol. Diacylglycerol kinase (n-C16:1), encoded by dgkA [ECOLIN_RS23330].
- CDP-1,2-dihexadec-9-enoylglycerol + L-Serine → Phosphatidylserine (dihexadec-9-enoyl, n-C16:1) + CMP + H+ in the cytosol. Phosphatidylserine syntase (n-C16:1) (EC 2.7.8.8), encoded by pssA [ECOLIN_RS14630].
- H+ + Phosphatidylserine (dihexadec-9-enoyl, n-C16:1) → CO2 + Phosphatidylethanolamine (dihexadec-9enoyl, n-C16:1) in the cytosol. Phosphatidylserine decarboxylase (n-C16:1) (EC 4.1.1.65), encoded by psd [ECOLIN_RS24170].
- 2 S-Adenosyl-L-methionine + Phosphatidylethanolamine (dihexadec-9enoyl, n-C16:1) → Cyclopropane phosphatidylethanolamine (dihexadec-9,10-cyclo-anoyl, n-C16:0 cyclo) + 2 S-Adenosyl-L-homocysteine + 2 H+ in the cytosol. Cyclopropane fatty acid synthase (Phosphatidylethanolamine, n-C16:0) (EC 2.1.1.79), encoded by cfa [ECOLIN_RS09260].
- CDP-1,2-dihexadec-9-enoylglycerol + Glycerol 3-phosphate → CMP + H+ + Phosphatidylglycerophosphate (dihexadec-9-enoyl, n-C16:1) in the cytosol. Phosphatidylglycerol synthase (n-C16:1) (EC 2.7.8.5), encoded by pgsA [ECOLIN_RS10890].
- H2O + Phosphatidylglycerophosphate (dihexadec-9-enoyl, n-C16:1) → Phosphatidylglycerol (dihexadec-9-enoyl, n-C16:1) + Phosphate in the cytosol. Phosphatidylglycerol phosphate phosphatase (n-C16:1) (EC 3.1.3.27), encoded by pgpA [ECOLIN_RS02525] or pgpB [ECOLIN_RS07715].
- Phosphatidylglycerol (dihexadec-9-enoyl, n-C16:1) + 2-Acyl-sn-glycero-3-phosphoglycerol (n-C16:1) → Acyl phosphatidylglycerol (n-C16:1) + Glycerophosphoglycerol in the cytosol. Lysophospholipase L2 (acyltransferase, 2-acyl-glycerophosphoglycerol, n-C16:1), encoded by pldB [ECOLIN_RS21960].
- 2 S-Adenosyl-L-methionine + Phosphatidylglycerol (dihexadec-9-enoyl, n-C16:1) → Cyclopropane phosphatidylglycerol (dihexadec-9,10-cyclo-anoyl, n-C16:0 cyclo) + 2 S-Adenosyl-L-homocysteine + 2 H+ in the cytosol. Cyclopropane fatty acid synthase (Phosphatidylglycerol, n-C16:0) (EC 2.1.1.79), encoded by cfa [ECOLIN_RS09260].
- 2-Acyl-sn-glycero-3-phosphoethanolamine (n-C16:1) + Phosphatidylglycerol (dihexadec-9-enoyl, n-C16:1) → Acyl phosphatidylglycerol (n-C16:1) + Sn-Glycero-3-phosphoethanolamine in the cytosol. Lysophospholipase L2 (acyltransferase, 2-acyl-glycerophosphoethanolamine, n-C16:1), encoded by pldB [ECOLIN_RS21960].
- CDP-1,2-dihexadecanoylglycerol + Glycerol 3-phosphate → Phosphatidylglycerophosphate (dihexadecanoyl, n-C16:0) + CMP + H+ in the cytosol. Phosphatidylglycerol synthase (n-C16:0) (EC 2.7.8.5), encoded by pgsA [ECOLIN_RS10890].
- H2O + Phosphatidylglycerophosphate (dihexadecanoyl, n-C16:0) → Phosphatidylglycerol (dihexadecanoyl, n-C16:0) + Phosphate in the cytosol. Phosphatidylglycerol phosphate phosphatase (n-C16:0) (EC 3.1.3.27), encoded by pgpA [ECOLIN_RS02525] or pgpB [ECOLIN_RS07715].
- 2-Acyl-sn-glycero-3-phosphoglycerol (n-C16:0) + Phosphatidylglycerol (dihexadecanoyl, n-C16:0) → Acyl phosphatidylglycerol (n-C16:0) + Glycerophosphoglycerol in the cytosol. Lysophospholipase L2 (acyltransferase, 2-acyl-glycerophosphoglycerol, n-C16:0), encoded by pldB [ECOLIN_RS21960].
- 2-Acyl-sn-glycero-3-phosphoethanolamine (n-C16:0) + Phosphatidylglycerol (dihexadecanoyl, n-C16:0) → Acyl phosphatidylglycerol (n-C16:0) + Sn-Glycero-3-phosphoethanolamine in the cytosol. Lysophospholipase L2 (acyltransferase, 2-acyl-glycerophosphoethanolamine, n-C16:0), encoded by pldB [ECOLIN_RS21960].
- CDP-1,2-dioctadec-11-enoylglycerol + Glycerol 3-phosphate → CMP + H+ + Phosphatidylglycerophosphate (dioctadec-11-enoyl, n-C18:1) in the cytosol. Phosphatidylglycerol synthase (n-C18:1) (EC 2.7.8.5), encoded by pgsA [ECOLIN_RS10890].
- H2O + Phosphatidylglycerophosphate (dioctadec-11-enoyl, n-C18:1) → Phosphatidylglycerol (dioctadec-11-enoyl, n-C18:1) + Phosphate in the cytosol. Phosphatidylglycerol phosphate phosphatase (n-C18:1) (EC 3.1.3.27), encoded by pgpB [ECOLIN_RS07715] or pgpA [ECOLIN_RS02525].
- 2-Acyl-sn-glycero-3-phosphoglycerol (n-C18:1) + Phosphatidylglycerol (dioctadec-11-enoyl, n-C18:1) → Acyl phosphatidylglycerol (n-C18:1) + Glycerophosphoglycerol in the cytosol. Lysophospholipase L2 (acyltransferase, 2-acyl-glycerophosphoglycerol, n-C18:1), encoded by pldB [ECOLIN_RS21960].
- 2-Acyl-sn-glycero-3-phosphoethanolamine (n-C18:1) + Phosphatidylglycerol (dioctadec-11-enoyl, n-C18:1) → Acyl phosphatidylglycerol (n-C18:1) + Sn-Glycero-3-phosphoethanolamine in the cytosol. Lysophospholipase L2 (acyltransferase, 2-acyl-glycerophosphoethanolamine, n-C18:1), encoded by pldB [ECOLIN_RS21960].
- 2 S-Adenosyl-L-methionine + Phosphatidylglycerol (dioctadec-11-enoyl, n-C18:1) → Cyclopropane phosphatidylglycerol (dioctadec-11,12-cyclo-anoyl, n-C18:0 cyclo) + 2 S-Adenosyl-L-homocysteine + 2 H+ in the cytosol. Cyclopropane fatty acid synthase (Phosphatidylglycerol, n-C18:0) (EC 2.1.1.79), encoded by cfa [ECOLIN_RS09260].
- Dodecanoyl-ACP (n-C12:0ACP) + Glycerol 3-phosphate → 1-dodecanoyl-sn-glycerol 3-phosphate + Acyl carrier protein in the cytosol. Glycerol-3-phosphate acyltransferase (C12:0) (EC 2.3.1.15), encoded by acpP [ECOLIN_RS06320] and plsB [ECOLIN_RS23325].
- Glycerol 3-phosphate + Tetradecanoyl-phosphate (n-C14:0) → 1-tetradecanoyl-sn-glycerol 3-phosphate + H+ + Phosphate in the cytosol. Acyl-phosphate:glycerol-3-phosphate acyltransferase (C14:0), encoded by plsY [ECOLIN_RS17665].
- Tetradecanoyl-phosphate (n-C14:1) + Glycerol 3-phosphate → 1-tetradec-7-enoyl-sn-glycerol 3-phosphate + H+ + Phosphate in the cytosol. Acyl-phosphate:glycerol-3-phosphate acyltransferase (C14:1), encoded by plsY [ECOLIN_RS17665].